ULBP1-NKG2D mediated NK cell cytotoxicity on hepatocytes during HCV infection (Human)
GO-CAM causal activity model. Organism: Homo sapiens.

Steps, upstream to downstream:
1. receptor ligand activity, enabled by ULBP1 [PMID 15051759]
   input: KLRK1 [PMID 11777960]
   occurs in: plasma membrane (part of hepatocyte) [PMID 11239445]
   part of: natural killer cell mediated cytotoxicity [PMID  29511613]
   directly positively regulates (+) step 2 (KLRK1 signaling receptor activity) [PMID 11777960]
2. signaling receptor activity, enabled by KLRK1 [PMID 17562706]
   input: HCST [PMID 10426994]
   occurs in: plasma membrane [PMID 17562706]
   part of: natural killer cell mediated cytotoxicity [PMID 17562706]

Gene products: HCST, KLRK1, ULBP1